PRPF19 (pre-mRNA processing factor 19)
Homo sapiens, PhosphoSitePlus regulatory sites

Protein type: EC 6.3.2.-; EC 6.3.2.19; Ligase; RNA splicing; Spliceosome; UBIQUITIN LIGASE; Ubiquitin conjugating system; Ubiquitin ligase
UniProt: Q9UMS4

Modified sites with a known effect (3):
- S149 phosphorylation: VPQAVPSsQPSVVGA | process: DNA repair, induced; apoptosis, inhibited | note: cell life span extension | PMID 22529335
- T193 phosphorylation: ERKKRGKtVPEELVK | function: molecular association, regulation; intracellular localization | protein binding: 14-3-3 beta (induced); CDC5L (induced) | note: involved in neuronal differentiation | PMID 20629186
- Y405 phosphorylation: IAFSENGyYLATAAD | domain WD40 | function: molecular association, regulation; intracellular localization | protein binding: RFA2 (induced); H2AX (induced) | PMID 24332808
